Resveratrol
Ovis aries, Comparative Toxicogenomics Database, MeSH D000077185

Resveratrol analog results in decreased activity of protein:
- PTGS1 (PMID 27159630)

Resveratrol results in decreased activity of protein:
- PTGS1 (PMID 15866108)

Resveratrol affects the activity of protein:
- PTGS2 (PMID 9785383)

Interactions in context:
- Hydrogen Peroxide promotes the reaction [Resveratrol results in decreased activity of PTGS1 protein] (PMID 15020596)
- Resveratrol binds to and affects the folding of and results in decreased activity of PTGS1 protein (PMID 15020596)
- [Resveratrol results in decreased activity of PTGS1 protein] which results in decreased chemical synthesis of Dinoprostone (PMID 15866108)
- [Resveratrol affects the activity of PTGS2 protein] which affects the chemical synthesis of prostaglandin G2 (PMID 9785383)
